Reaction: monovinyl protochlorophyllide a + NADP(+) = NADPH + Divinylprotochlorophyllide
Not balanced or not checked.
Compounds:
- monovinyl protochlorophyllide a (MNXM158130; chebi:25415)
- NADP(+) (MNXM5; chebi:58349), C21H25N7O17P3, charge -3, SMILES NC(=O)C1=CC=C[N+]([C@@H]2O[C@H](COP(=O)([O-])OP(=O)([O-])OC[C@H]3O[C@@H](N4C=NC5=C4N=CN=C5N)[C@H](OP(=O)([O-])[O-])[C@@H]3O)[C@@H](O)[C@H]2O)=C1
- NADPH (MNXM738702; chebi:57783), C21H26N7O17P3, charge -4, SMILES NC(=O)C1=CN([C@@H]2O[C@H](COP(=O)([O-])OP(=O)([O-])OC[C@H]3O[C@@H](N4C=NC5=C4N=CN=C5N)[C@H](OP(=O)([O-])[O-])[C@@H]3O)[C@@H](O)[C@H]2O)C=CC1
- Divinylprotochlorophyllide (MNXM741308; seedM:cpd08631), C35H29MgN4O5, charge -1, SMILES C=CC1=C(C)C2=N/C1=C\C1=C(C)C3=C4/C(=C5\N=C(/C=C6/C(C)=C(C=C)/C(=C/2)N6[Mg]N14)C(C)=C5CCC(=O)[O-])[C@@H](C(=O)OC)C3=O

The same reaction in each source database:
- ModelSEED: NADPH + H+ + Divinylprotochlorophyllide = NADP + monovinyl protochlorophyllide a

Names: RXN1F-72.c; RXN1F-72.d; 3,8-divinyl protochlorophyllide a 8-vinyl-reductase (NADPH)
EC numbers: 1.3.1.75 (3,8-divinyl protochlorophyllide a 8-vinyl-reductase (NADPH))
Source identifiers: ModelSEED rxn26528, ModelSEED rxn28812
MetaNetX MNXR177795
